One subsystem of Pseudomonas aeruginosa UCBPP-PA14 (BioModels MODEL2106110001), a genome-scale metabolic model of Pseudomonas aeruginosa UCBPP-PA14: 3 reactions and 8 genes.

- 2 GDP-D-mannuronate <-> 2 GDP + Alginate in the cytosol. Poly(beta-d-mannuronate) lyase precursor, encoded by alg44 and alg8.
- Alginate <-> Epimerized Alginate Dimer in the cytosol. alginate-c5-mannuronan-epimerase, encoded by algG and algK and algX.
- Acetyl-ACP + Epimerized Alginate Dimer <-> ACP + Acetylated Alginate in the cytosol. alginate o-acetyltransferase, encoded by algF and algI and algJ.

Genes: alg44, alg8, algG, algK, algX, algF, algI, algJ

Subsystem: Alginate synthesis